Regulation of RAC1 activity
Source: NCI Pathway Interaction Database, through Pathway Commons. Organism: Homo sapiens.
Genes (15): ABI1, ABR, ARHGAP1, ARHGAP17, ARHGAP9, ARHGDIA, BCR, CHN1, DOCK1, ELMO1, EPS8, RAC1, RACGAP1, RALBP1, SOS1
Pathway Commons derived these pairs by rule from the database's reactions. Any PMIDs belong to those reactions, and may not test the pair.

Relations between its molecules:
Each of ABI1, ARHGDIA, EPS8 changes the state of RAC1 [PMID 7753201, 7980444, 8276860, 8297393, 8352776, 8643598 and 59 more].
ABR changes the state of RAC1 [PMID 1903516, 7479768, 7673236, 7721814, 7753201, 7835339 and 185 more].
Each of ARHGAP1, ARHGAP17, ARHGAP9, CHN1, RACGAP1, RALBP1 changes the state of RAC1 [PMID 1903516, 7479768, 7673236, 7835339, 8021274, 8288572 and 72 more].
BCR changes the state of RAC1 [PMID 1374684, 1381348, 1903516, 2466336, 2833705, 7479768 and 311 more].
DOCK1 changes the state of RAC1 [PMID 7479768, 7627555, 7721814, 7753201, 7980444, 8276860 and 206 more].
ELMO1 changes the state of RAC1 [PMID 7479768, 7627555, 7721814, 7753201, 7980444, 8276860 and 200 more].
SOS1 changes the state of RAC1 [PMID 1374684, 1381348, 1652056, 2466336, 2833705, 7479768 and 369 more].
Found in complexes with one another: ABI1, EPS8, SOS1 [PMID 14565974].
Found in complexes with one another: ARHGDIA, RAC1.
Found in complexes with one another: DOCK1, ELMO1 [PMID 12134158, 16025104].